NONO
Type: protein
Organism: Homo sapiens
Identifier: Q15233
Protein name: Non-POU domain-containing octamer-binding protein

Targets:
- NONO up-regulates TOP1 by binding. PMID 9756848
- NONO is a component of NONO/SFPQ (complex). PMID 9756848